Organism: Corynebacterium urealyticum (strain ATCC 43042 / DSM 7109)

Member: Pyridoxal 5'-phosphate synthase subunit PdxS, gene pdxS (cu0931), UniProt B1VDJ3, EC 4.3.3.6
  aldehydo-D-ribose 5-phosphate + D-glyceraldehyde 3-phosphate + L-glutamine = pyridoxal 5'-phosphate + L-glutamate + phosphate + 3 H2O + H(+) [RHEA:31507]
  Function: Catalyzes the formation of pyridoxal 5'-phosphate from ribose 5-phosphate (RBP), glyceraldehyde 3-phosphate (G3P) and ammonia. The ammonia is provided by the PdxT subunit. Can also use ribulose 5-phosphate and dihydroxyacetone phosphate as substrates, resulting from enzyme-catalyzed isomerization of RBP and G3P, respectively.
  Evidence for the pathway: by sequence model

Pathway: pyridoxal 5'-phosphate biosynthesis (cofactor biosynthesis) in Corynebacterium urealyticum (strain ATCC 43042 / DSM 7109).
